ADP-dependent glucokinase (gene ADPGK, UniProt A2VE47, BMDBP00522)

Organism: Bos taurus
Type: enzyme
EC: 2.7.1.147
General function: Involved in ADP-specific glucokinase activity
Specific function: Catalyzes the phosphorylation of D-glucose to D-glucose 6-phosphate using ADP as the phosphate donor. GDP and CDP can replace ADP, but with reduced efficiency (By similarity).

Pathways:
Carbohydrate degradation; Glycolysis (SMP0087222)

Associated metabolites:
Magnesium; ADP; Glucose 6-phosphate